(R)-3-Hydroxydodecanoyl-[acp] (Homo sapiens): relations recorded in Recon X
The pairs below are inferred automatically from reactions and complexes. Any citations are for those, not for the pair itself.

(R)-3-Hydroxydodecanoyl-[acp] is produced from 3-Oxododecanoyl-[acp] [PMID 4452359, 6137188, 7567999, 7834997, 8962082, 11750882]; trans-Dodec-2-enoyl-[acp] [PMID 7567999].
(R)-3-Hydroxydodecanoyl-[acp] is used to produce 3-Oxododecanoyl-[acp] [PMID 4452359, 6137188, 7567999, 7834997, 8962082, 11750882]; trans-Dodec-2-enoyl-[acp] [PMID 7567999].